# Cancer-related nucleoside-triphosphatase (Nucleoside-triphosphatase, cancer-related, Ntpcr, UniProt D4A478)

Organism: not recorded

## Reactions catalysed
Thiamine pyrophosphate + Water <=> Thiamine monophosphate + Phosphate